Phenylpropanolamine (INN)
KEGG drug D08368
Also called: Fansia (TN)

Properties
  Formula: C9H13NO
  Exact mass: 151.0997
  Mol weight: 151.21

Efficacy
  Vasoconstrictor, Adrenergic receptor agonist

Targets
  ADRA1
  ADRA2
  ADRB

Pathways of the targets
  Neuroactive ligand-receptor interaction (hsa04080)
  Vascular smooth muscle contraction (hsa04270)

Interactions
  CYP inhibition: CYP1A2

Class
  Cardiovascular agent
  DG01456  Adrenergic receptor agonist
  Metabolizing enzyme inhibitor
  DG01634  CYP1A2 inhibitor

Classification
  Anatomical Therapeutic Chemical (ATC) classification > R RESPIRATORY SYSTEM > R01 NASAL PREPARATIONS > R01B NASAL DECONGESTANTS FOR SYSTEMIC USE > R01BA Sympathomimetics > R01BA01 Phenylpropanolamine
  Drug groups > Cardiovascular agent > DG01456  Adrenergic receptor agonist > DG01041  Phenylpropanolamine
  Drug groups > Metabolizing enzyme inhibitor > DG01634  CYP1A2 inhibitor > DG01041  Phenylpropanolamine
  Target-based classification of drugs > G Protein-coupled receptors > Rhodopsin family > Adrenaline > ADRA1
  Target-based classification of drugs > G Protein-coupled receptors > Rhodopsin family > Adrenaline > ADRA2
  Target-based classification of drugs > G Protein-coupled receptors > Rhodopsin family > Adrenaline > ADRB
  Drug metabolizing enzymes and transporters [br08309.html] > Drug metabolizing enzymes
  Narcotics and psychotropics in Japan [br08308.html] > Stimulants by Control Act Article 2 Appended Table and Cabinet Order

Comment
  Relative configuration (racemic mixture)
  Same as: C07911
  ATC code: R01BA01
  Chemical structure group: DG01041

Cross-references
  CAS: 14838-15-4
  PubChem: 96025054
  ChEBI: 8104
  LigandBox: D08368
  NIKKAJI: J252.830D
